Reaction: (2S)-2-acetolactate (MNXM1103847) + Acceptor (MNXM8975) = CO2 (MNXM13) + diacetyl (MNXM1467) + a reduced two electron carrier (MNXM36)
Not balanced or not checked.

The same reaction in each source database:
- MetaCyc: (S)-2-acetolactate + an oxidized electron carrier + H+ => diacetyl + CO2 + a reduced two electron carrier
- ModelSEED: H+ + (S)-2-Acetolactate + Acceptor = CO2 + DTYL + Donor-H2

Names: RXN-6081.c

Source identifiers: MetaCyc RXN-6081, ModelSEED rxn24129
MetaNetX MNXR121834
